RHEA:35363: (2E)-13-methyltetradecenoyl-CoA + NADPH + H(+) = isopentadecanoyl-CoA + NADP(+)

Left side:
- (2E)-13-methyltetradecenoyl-CoA [(E)-isopentadec-2-enoyl-CoA(4−)]: CHEBI:71460; formula C36H58N7O17P3S, charge -4; SMILES CC(C)CCCCCCCCC/C=C/C(=O)SCCNC(=O)CCNC(=O)[C@H](O)C(C)(C)COP(=O)([O-])OP(=O)([O-])OC[C@H]1O[C@@H](n2cnc3c(N)ncnc32)[C@H](O)[C@@H]1OP(=O)([O-])[O-]
- NADPH [NADPH(4−)]: CHEBI:57783; formula C21H26N7O17P3, charge -4; SMILES NC(=O)C1=CN([C@@H]2O[C@H](COP(=O)([O-])OP(=O)([O-])OC[C@H]3O[C@@H](n4cnc5c(N)ncnc54)[C@H](OP(=O)([O-])[O-])[C@@H]3O)[C@@H](O)[C@H]2O)C=CC1
- H(+) [hydron]: CHEBI:15378; formula H, charge 1; SMILES [H+]
Right side:
- isopentadecanoyl-CoA [isopentadecanoyl-CoA(4−)]: CHEBI:70827; formula C36H60N7O17P3S, charge -4; SMILES CC(C)CCCCCCCCCCCC(=O)SCCNC(=O)CCNC(=O)[C@H](O)C(C)(C)COP(=O)([O-])OP(=O)([O-])OC[C@H]1O[C@@H](n2cnc3c(N)ncnc32)[C@H](O)[C@@H]1OP(=O)([O-])[O-]
- NADP(+) [NADP(3−)]: CHEBI:58349; formula C21H25N7O17P3, charge -3; SMILES NC(=O)c1ccc[n+]([C@@H]2O[C@H](COP(=O)([O-])OP(=O)([O-])OC[C@H]3O[C@@H](n4cnc5c(N)ncnc54)[C@H](OP(=O)([O-])[O-])[C@@H]3O)[C@@H](O)[C@H]2O)c1
Reaction SMILES (left to right): CC(C)CCCCCCCCC/C=C/C(=O)SCCNC(=O)CCNC(=O)[C@H](O)C(C)(C)COP(=O)([O-])OP(=O)([O-])OC[C@H]1O[C@@H](N2C=NC3=C2N=CN=C3N)[C@H](O)[C@@H]1OP(=O)([O-])[O-].NC(=O)C1=CN([C@@H]2O[C@H](COP(=O)([O-])OP(=O)([O-])OC[C@H]3O[C@@H](N4C=NC5=C4N=CN=C5N)[C@H](OP(=O)([O-])[O-])[C@@H]3O)[C@@H](O)[C@H]2O)C=CC1.[H+]>>CC(C)CCCCCCCCCCCC(=O)SCCNC(=O)CCNC(=O)[C@H](O)C(C)(C)COP(=O)([O-])OP(=O)([O-])OC[C@H]1O[C@@H](N2C=NC3=C2N=CN=C3N)[C@H](O)[C@@H]1OP(=O)([O-])[O-].NC(=O)C1=CC=C[N+]([C@@H]2O[C@H](COP(=O)([O-])OP(=O)([O-])OC[C@H]3O[C@@H](N4C=NC5=C4N=CN=C5N)[C@H](OP(=O)([O-])[O-])[C@@H]3O)[C@@H](O)[C@H]2O)=C1
Status: approved, chemically balanced.
Gene Ontology function: GO:0019166 trans-2-enoyl-CoA reductase (NADPH) activity
Specific form of: a long-chain (2E)-enoyl-CoA + NADPH + H(+) = a long-chain 2,3-saturated fatty acyl-CoA + NADP(+) (RHEA:87663)
